1-hexanol
Drosophila melanogaster, Comparative Toxicogenomics Database, MeSH C036260

Interactions in context:
- [1-hexanol binds to SHAW protein] inhibits the reaction [SHAW protein results in increased transport of Potassium] (PMID 14503874)
